Reaction: H+ + NADPH + Caffeic aldehyde <-> NADP+ + Caffeyl alcohol (SABIO-RK)
Pathways: Biosynthesis of secondary metabolites; Phenylpropanoid biosynthesis
KEGG Reaction: R06571
MetaNetX Reaction: MNXR141366
Rhea Reaction: 45730

Arabidopsis thaliana: cinnamyl-alcohol dehydrogenase (EC 1.1.1.195).
  Caffeic aldehyde + H+ + NADPH => NADP+ + Caffeyl alcohol; rate law Michaelis-Menten; recombinant; pH 6.25, 30 °C; concentration(Caffeic aldehyde) 7.6e-05 to 0.0004 M, concentration(unknown compound) 0.008 to 0.36 mg/ml, kcat/Km(Caffeic aldehyde) 1.5e+04 M^-1 s^-1, kcat 1.33 s^-1, Vmax 1.71e-05 katal g^-1, Km(Caffeic aldehyde) 8.7e-05 M, concentration(NADPH) 0.0004 M
  H+ + NADPH + Caffeic aldehyde => Caffeyl alcohol + NADP+; rate law Michaelis-Menten; recombinant; pH 6.25, 30 °C; concentration(unknown compound) 0.008 to 0.36 mg/ml, kcat/Km(Caffeic aldehyde) 1.1e+04 M^-1 s^-1, Km(Caffeic aldehyde) 0.000161 M, Vmax 2.22e-05 katal g^-1, concentration(Caffeic aldehyde) 7.6e-05 to 0.0004 M, concentration(NADPH) 0.0004 M, kcat 1.81 s^-1
  H+ + Caffeic aldehyde + NADPH => Caffeyl alcohol + NADP+; rate law Michaelis-Menten; recombinant; pH 6.25, 30 °C; kcat 0.8 s^-1, concentration(unknown compound) 0.008 to 0.36 mg/ml, concentration(NADPH) 0.0004 M, Km(Caffeic aldehyde) 0.000581 M, concentration(Caffeic aldehyde) 7.6e-05 to 0.0004 M, kcat/Km(Caffeic aldehyde) 1400 M^-1 s^-1, Vmax 9.7e-06 katal g^-1
  NADPH + Caffeic aldehyde + H+ => Caffeyl alcohol + NADP+; rate law Michaelis-Menten; recombinant; pH 6.25, 30 °C; Km(Caffeic aldehyde) 0.003685 M, concentration(unknown compound) 0.008 to 0.36 mg/ml, kcat 6.04 s^-1, concentration(Caffeic aldehyde) 7.6e-05 to 0.0004 M, kcat/Km(Caffeic aldehyde) 1600 M^-1 s^-1, Vmax 7.9e-05 katal g^-1, concentration(NADPH) 0.0004 M
Arabidopsis thaliana: cinnamyl-alcohol dehydrogenase (EC 1.1.1.195), CAD5 (O49482). Source: Functional reclassification of the putative cinnamyl alcohol dehydrogenase multigene family in Arabidopsis (PMID 14745009).
  NADPH + H+ + Caffeic aldehyde => Caffeyl alcohol + NADP+; cofactor Zn2+; rate law Michaelis-Menten; recombinant; pH 6.25, 30 °C; kcat/Km(Caffeic aldehyde) 1.07e+05 M^-1 s^-1, Km(Caffeic aldehyde) 6.8e-05 M, kcat 7.3 s^-1, concentration(unknown compound) 0.008 to 0.36 mg/ml, Vmax 9.41e-05 katal g^-1, concentration(NADPH) 0.0004 M, concentration(Caffeic aldehyde) 1.4e-05 to 0.0004 M
Arabidopsis thaliana: cinnamyl-alcohol dehydrogenase (EC 1.1.1.195), CAD8 (Q02972). Source: Functional reclassification of the putative cinnamyl alcohol dehydrogenase multigene family in Arabidopsis (PMID 14745009).
  NADPH + H+ + Caffeic aldehyde => NADP+ + Caffeyl alcohol; cofactor Zn2+; rate law Michaelis-Menten; recombinant; pH 6.25, 30 °C; kcat 0.54 s^-1, kcat/Km(Caffeic aldehyde) 800 M^-1 s^-1, Vmax 7e-06 katal g^-1, Km(Caffeic aldehyde) 0.000683 M, concentration(unknown compound) 0.008 to 0.36 mg/ml, concentration(NADPH) 0.0004 M, concentration(Caffeic aldehyde) 7.6e-05 to 0.0004 M